Kinase or kinase group: PDHK3
Species: Homo sapiens
Database: Phospho.ELM

Substrates and sites (1):
- PDHA1 (pyruvate dehydrogenase E1 subunit alpha 1): S293 ELQTYRYHGHSMSDPGVSYRT; S300 HGHSMSDPGVSYRTREEIQEV; PMID 11486000, 16436377
